Pathway: lipoprotein biosynthesis (N-acyl transfer)
Organism: Rickettsia bellii (strain RML369-C)

Class: Protein modification

Member: Apolipoprotein N-acyltransferase, gene lnt (RBE_1256), UniProt Q1RH27, EC 2.3.1.269
  N-terminal S-1,2-diacyl-sn-glyceryl-L-cysteinyl-[lipoprotein] + a glycerophospholipid = N-acyl-S-1,2-diacyl-sn-glyceryl-L-cysteinyl-[lipoprotein] + a 2-acyl-sn-glycero-3-phospholipid + H(+) [RHEA:48228]
  Location: Cell inner membrane; Multi-pass membrane protein
  Function: Catalyzes the phospholipid dependent N-acylation of the N-terminal cysteine of apolipoprotein, the last step in lipoprotein maturation.
  Evidence for the pathway: by sequence model
